# Bafetinib (USAN)
KEGG drug D10202

[Properties]
- Formula: C30H31F3N8O
- Exact mass: 576.2573
- Mol weight: 576.61

[Efficacy]
- Antineoplastic, Tyrosine kinase inhibitor

[Targets]
- BCR-ABL [HSA_VAR:25v1]
- LYN

[Pathways of the targets]
- Chronic myeloid leukemia (hsa05220)

[Interactions]
- Drug interaction

[Class]
- Antineoplastic
- DG01918  Tyrosine kinase inhibitor

[Classification]
- Drug groups > Antineoplastic > DG01918  Tyrosine kinase inhibitor
- Target-based classification of drugs > Protein kinases > Non-receptor tyrosine kinases > SRC family > LYN
- Target-based classification of drugs > Protein kinases > Non-receptor tyrosine kinases > ABL family > BCR-ABL [HSA_VAR:25v1]

[Comment]
- Oncology, chronic myeloid leukemia

[Cross-references]
- CAS: 859212-16-1
- PubChem: 163312234
- PDB-CCD: 406[PDBj]
